hesperadin
Homo sapiens, Comparative Toxicogenomics Database, MeSH C474723

Effects on cell and tissue processes:
- hesperadin results in decreased cytokinesis, in Erythroid Cells (PMID 26724640)
